Organism: Pseudomonas fluorescens (strain SBW25)

Member: Cysteine desulfurase IscS, gene iscS (PFLU_5068), UniProt C3K1M5, EC 2.8.1.7
  (sulfur carrier)-H + L-cysteine = (sulfur carrier)-SH + L-alanine [RHEA:43892]
  Cofactors: pyridoxal 5'-phosphate
  Location: Cytoplasm
  Function: Master enzyme that delivers sulfur to a number of partners involved in Fe-S cluster assembly, tRNA modification or cofactor biosynthesis. Catalyzes the removal of elemental sulfur atoms from cysteine to produce alanine. Functions as a sulfur delivery protein for Fe-S cluster synthesis onto IscU, an Fe-S scaffold assembly protein, as well as other S acceptor proteins.
  Evidence for the pathway: by sequence model

Pathway: iron-sulfur cluster biosynthesis (cofactor biosynthesis) in Pseudomonas fluorescens (strain SBW25).
